TGFB1信号通路的核心机制与交互网络Figure 1 Core mechanisms and interactive network of TGFB1 signaling pathwayThis figure illustrates the activation and transduction processes of the TGFB1 signaling pathway
TGF-β1信号通路在调控血管移植物体内适应中的作用. 雷 张, et al. Zhong Nan Da Xue Xue Bao Yi Xue Ban. 2025 Nov 28;50(11). PMC12949942, F1

TGF-β1信号通路的核心机制与交互网络Figure 1 Core mechanisms and interactive network of TGF-β1 signaling pathwayThis figure illustrates the activation and transduction processes of the TGF-β1 signaling pathway. TGF-β1 is secreted as a latent complex and activated by integrins, proteases, or mechanical forces. It then binds to TβRII and TβRI on the cell membrane, initiating the canonical Smad-dependent pathway (phosphorylation of Smad2/3, formation of a complex with Smad4, and nuclear translocation to regulate target genes) while simultaneously activating multiple non-canonical pathways (such as MAPK, PI3K/Akt/mTOR, TAK1-NF-κB, and Rho GTPases). TGF-β1: Transforming growth factor-β1; ECM: Extracellular matrix; TβR: Transforming growth factor-beta receptor; JNK: c-Jun N-terminal kinase; MAPK: Mitogen-activated protein kinase; PI3K: Phosphoinositide 3-kinase; Akt: Protein kinase B; mTOR: Mechanistic target of rapamycin; TAK1: Transforming growth factor-β-activated kinase 1; NF-κB: Nuclear factor kappa B

Possible Homo sapiens genes, matched automatically to the figure's text: LAP, MTOR, SMURF2, RHO, RAC1, STAT3, CTNNB1, SKI, CDKN1A
